Source: MetaCyc pathway diagram

Processes:
1. ATP + D-glucopyranose => D-glucopyranose 6-phosphate + H+ + ADP
   catalysed by: hexokinase [chloroplast stroma]; hexokinase-2 [mitochondrial outer membrane]; glucokinase (inhibited by ADP, β-D-glucose 6-phosphate); Glk (needs or is activated by Mg2+, Mn2+, Co2+); glucokinase; Glk (inhibited by phosphoenolpyruvate, D-glucosamine); Glk (needs or is activated by Mn2+, Co2+) (inhibited by ADP, β-D-glucose 6-phosphate); GLK; hK I [membrane]; hexokinase-3 [membrane]; hexokinase; fructokinase / hexokinase; GlcK
2. D-glucopyranose 6-phosphate <=> F6P
   catalysed by: Pgi; Pgi (inhibited by D-gluconate 6-phosphate, phosphoenolpyruvate); glucose-6-phosphate isomerase; FruI; PHI [amyloplast] (inhibited by D-ribose 5-phosphate [amyloplast], Hg2+ [amyloplast], Sr2+ [amyloplast], Zn2+ [amyloplast], D-ribulose 5-phosphate [amyloplast], D-gluconate 6-phosphate [amyloplast], Ni2+ [amyloplast], Cd2+ [amyloplast]); Pgi (inhibited by D-gluconate 6-phosphate); SA-36; cytosolic glucose-6-phosphate isomerase [cytoplasm]; PgiA (inhibited by α-D-mannopyranose 6-phosphate, β-D-fructose 1,6-bisphosphate, β-D-fructofuranose 1-phosphate); plastidic phosphoglucose isomerase [plastid]
3. F6P + gln => glu + D-glucosamine 6-phosphate
   catalysed by: glucosamine-fructose-6-phosphate aminotransferase (inhibited by UDP-N-acetyl-α-D-glucosamine); D-glucosamine-6-phosphate synthase (PtmA, PtmF); glucosamine-6-phosphate synthase (inhibited by UDP-N-acetyl-α-D-glucosamine); GlmS (inhibited by glutarate semialdehyde, N-iodoacetylglucosamine 6-phosphate, L-glutamate-5-semialdehyde, glu, diethylpyrocarbonate, N-3-fumaroyl-L-2,3-diaminopropanoate, iodoacetamide, 2-deoxy-2-amino glucitol-6-phosphate, 6-diazo-5-oxonorleucine, PLP, N3-(4-methoxyfumaroyl)-L-2,3-diaminopropanoate); glucosamine:fructose-6-phosphate aminotransferase; glutamine:fructose-6-phosphate amidotransferase I (inhibited by dTMP, D-glucosamine 6-phosphate, UDP-N-acetyl-α-D-glucosamine, UMP, N-acetyl-D-glucosamine 6-phosphate, AMP, GMP, UDP-N-acetyl-D-galactosamine, CMP); glutamine:fructose-6-phosphate amidotransferase (inhibited by 6-diazo-5-oxonorleucine, UDP-N-acetyl-α-D-glucosamine, 4,4'-dithiodipyridine, 5,5'-dithio-bis-2-nitrobenzoate)
4. acetyl-CoA + D-glucosamine 6-phosphate => N-acetyl-D-glucosamine 6-phosphate + coenzyme A + H+
   catalysed by: EMeg32 [late endosome membrane]; glucosamine-6-phosphate N-acetyltransferase; glucosamine-6-phosphate acetyltransferase; glucosamine 6-phosphate N-acetylase; glucosamine-6-phosphate N-acetyltransferase 1
5. N-acetyl-D-glucosamine 6-phosphate <=> N-acetyl-α-D-glucosamine 1-phosphate
   catalysed by: N-acetylglucosamine-phosphate mutase; phosphoacetylglucosamine mutase; phosphoacetylglucosamine mutase (needs or is activated by Mg2+, N-acetyl-D-glucosamine 1,6-bisphosphate); phosphoacetylglucosamine mutase (needs or is activated by α-glucose 1,6-bisphosphate)
6. N-acetyl-α-D-glucosamine 1-phosphate + H+ + UTP => diphosphate + UDP-N-acetyl-α-D-glucosamine
   catalysed by: UDP-N-acetylglucosamine pyrophosphorylase; UDP-N-acetylglucosamine pyrophosphorylase (needs or is activated by Mn2+, Zn2+, Cu2+, Mg2+, Co2+, Fe2+, Ni2+); AT2G35020.1; GlmU
7. UDP-N-acetyl-α-D-glucosamine + chitin => chitin + UDP
   catalysed by: chitin synthase 3; chitin synthase 2; chitin synthase 2 (needs or is activated by Mn2+, Co2+, Mg2+) (inhibited by tetrahydroobvatol, Cd2+, EDTA, obvatol)
8. D-glucopyranose 6-phosphate <=> α-D-glucopyranose 1-phosphate
   catalysed by: phosphoglucomutase-1; AlgC; PGM 2 (needs or is activated by Mg2+); PgmA; phosphoglucomutase (needs or is activated by α-glucose 1,6-bisphosphate, Mg2+, cys, his, 1H-imidazole) (inhibited by vanadate); Pgm (needs or is activated by cys, α-glucose 1,6-bisphosphate, Mg2+) (inhibited by GTP, α-D-glucopyranose 1-phosphate, acetyl-CoA, Cu+, p-chloromercuribenzoate, α-glucose 1,6-bisphosphate, Be2+, Fe2+, coenzyme A, Al3+, dTDP, Mn2+); phosphoglucomutase; PgmA (inhibited by β-D-fructose 2,6-bisphosphate); PgmA (needs or is activated by α-glucose 1,6-bisphosphate, Mg2+); PgcA; PGM 1 [cytoplasm]; PGM 2; StpPGM; phosphoglucomutase-2 (inhibited by Li+)
9. H2O + α,α-trehalose => α-D-glucopyranose + β-D-glucopyranose
   catalysed by: neutral trehalase; acid trehalase; TreA [outer membrane-bounded periplasmic space] (inhibited by casuarine [outer membrane-bounded periplasmic space]); neutral trehalase (inhibited by EDTA, Hg2+, p-hydroxymercuribenzoate, EGTA); TreF; trehalase (bound form) (inhibited by diethylpyrocarbonate, Na+, K+, N,N,N',N'-tetramethylethylenediamine, 1-ethyl-3-(3-dimethylaminopropyl)-carbodiimide, ammonium)

The pathway described above is: chitin biosynthesis

Identifier: PWY-6981
